Organism: Methanocaldococcus infernus (strain DSM 11812 / JCM 15783 / ME)

Member: tRNA uridine(34) acetyltransferase, gene Metin_0452, UniProt D5VRB9, EC 2.3.1.311
  uridine(34) in tRNA + acetyl-CoA + S-adenosyl-L-methionine + H2O => 5-(carboxymethyl)uridine(34) in tRNA + 5'-deoxyadenosine + L-methionine + CoA + 2 H(+) [RHEA:61020] PMID:25151136
  Cofactors: [4Fe-4S] cluster
  Evidence for the pathway: experimental (PMID:25151136, PMID:30733442)

Pathway: tRNA modification in Methanocaldococcus infernus (strain DSM 11812 / JCM 15783 / ME).
